EC 1.2.1.105: 2-oxoglutarate dehydrogenase system

Other names: 2-oxoglutarate dehydrogenase complex
Class: Oxidoreductases (EC 1.-.-.-) > Acting on the aldehyde or oxo group of donors (EC 1.2.-.-) > With NAD(+) or NADP(+) as acceptor (EC 1.2.1.-)
Reaction catalysed:
- 2-oxoglutarate + NAD(+) + CoA = succinyl-CoA + CO2 + NADH
Rhea reactions: 2-oxoglutarate + NAD(+) + CoA = succinyl-CoA + CO2 + NADH (RHEA:27786)
Comments:
- The 2-oxoglutarate dehydrogenase system is a large enzyme complex that belongs to the 2-oxoacid dehydrogenase system family, which also includes EC 1.2.1.25, EC 1.2.1.104, EC 1.4.1.27 and EC 2.3.1.190.
- With the exception of the glycine cleavage system, which contains 4 components, the 2-oxoacid dehydrogenase systems share a common structure, consisting of three main components, namely a 2-oxoacid dehydrogenase (E1), a dihydrolipoamide acyltransferase (E2), and a dihydrolipoamide dehydrogenase (E3).
- This enzyme system converts 2-oxoglutarate to succinyl-CoA and produces NADH and CO2 in a complicated series of irreversible reactions.
- The reaction catalyzed by this system is the sum of three activities: EC 1.2.4.2, EC 2.3.1.61 and EC 1.8.1.4.
